mitogen-activated protein kinase 1/2
KEGG ortholog K20535
Symbol: MPK1_2
EC: 2.7.11.24

[Pathways]
  MAPK signaling pathway - plant (map04016)

[Functional classification]
  KEGG Orthology (KO) > Brite Hierarchies > Protein families: metabolism > Protein kinases
  Enzymes > 2. Transferases > 2.7  Transferring phosphorus-containing groups > 2.7.11  Protein-serine/threonine kinases > 2.7.11.24  mitogen-activated protein kinase
  Protein kinases > Serine/threonine kinases: CMGC group > MAPK family [OT]

[Genes in model organisms]
  Arabidopsis thaliana (thale cress): MPK1, MPK2
  Oryza sativa japonica (Japanese rice): MAP3, MAP2

[Cross-references]
  GO: 0004707

[References]
  Mizoguchi T et al. Characterization of two cDNAs that encode MAP kinase homologues in Arabidopsis thaliana and analysis of the possible role of auxin in activating such kinase activities in cultured cells. Plant J 5:111-22 (1994) PMID:8130795
